MZF1 (myeloid zinc finger 1)
Homo sapiens, CollecTRI2

Regulator class: DNA-binding transcription factor
Content: signed links from curated resources and from text mining of abstracts (ExTRI2); counts in brackets are statements of an increase or a decrease

Activated targets (48):
- CDKN2A (cyclin dependent kinase inhibitor 2A): ExTRI2 (2 up, 0 down); PMID 34773072
- TP53 (tumor protein p53): ExTRI2; PMID 37492727
- ALDH18A1 (aldehyde dehydrogenase 18 family member A1): ExTRI2; PMID 31592410
- CD14 (CD14 molecule): ExTRI2; PMID 18495781
- PADI1 (peptidyl arginine deiminase 1): ExTRI2, HTRI, NTNU Curated (4 up, 0 down); PMID 17851584
- YAP1 (Yes1 associated transcriptional regulator): ExTRI2 (2 up, 0 down); PMID 28905448
- MMP14 (matrix metallopeptidase 14): ExTRI2 (4 up, 0 down); PMID 27259238
- GAPDH (glyceraldehyde-3-phosphate dehydrogenase): ExTRI2; PMID 25065746
- CCN3 (cellular communication network factor 3): ExTRI2, SIGNOR (4 up, 0 down); PMID 25899830
- SPP1 (secreted phosphoprotein 1): ExTRI2; PMID 25531323
- MZF1 (myeloid zinc finger 1): NTNU Curated; PMID 8845378
- PRSS3 (serine protease 3): ExTRI2; PMID 37250150
- SNAI2 (snail family transcriptional repressor 2): ExTRI2; PMID 34768749
- WNT5A (Wnt family member 5A): ExTRI2; PMID 35350980
- CDH2 (cadherin 2): ExTRI2, TRRUST, GEREDB, NTNU Curated (9 up, 0 down); PMID 15541732, 29540671, 31194009, 17987116
- SFRP4 (secreted frizzled related protein 4): ExTRI2; PMID 12974383
- FOXM1 (forkhead box M1): ExTRI2 (3 up, 0 down); PMID 25425970
- SMAD4 (SMAD family member 4): ExTRI2 (3 up, 0 down); PMID 27922669
- KRT17 (keratin 17): ExTRI2; PMID 28703907
- CTSB (cathepsin B): ExTRI2 (2 up, 0 down); PMID 22464443, 30622337
- BLMH (bleomycin hydrolase): ExTRI2, TRRUST (3 up, 0 down); PMID 21190945
- AXL (AXL receptor tyrosine kinase): ExTRI2, NTNU Curated (7 up, 0 down); PMID 20145042, 20977427, 28720772, 35740998, 27357025
- PYCR1 (pyrroline-5-carboxylate reductase 1): ExTRI2; PMID 31592410
- SELL (selectin L): ExTRI2, NTNU Curated (3 up, 0 down); PMID 23133314, 19041738
- VEGFA (vascular endothelial growth factor A): ExTRI2 (3 up, 0 down); PMID 32449233
- TGFB1 (transforming growth factor beta 1): ExTRI2 (3 up, 1 down); PMID 31301870, 25713073
- RBM3 (RNA binding motif protein 3): ExTRI2 (3 up, 0 down); PMID 34602532
- TNFRSF10B (TNF receptor superfamily member 10b): ExTRI2 (4 up, 0 down); PMID 25102912
- FGF2 (fibroblast growth factor 2): ExTRI2, NTNU Curated (2 up, 0 down); PMID 19196427
- MYC (MYC proto-oncogene, bHLH transcription factor): ExTRI2 (6 up, 0 down); PMID 24793789, 33158815, 32929338, 36499054, 33533172, 30277598
- SERPINA3 (serpin family A member 3): ExTRI2, NTNU Curated (2 up, 0 down); PMID 22246292
- PIK3R3 (phosphoinositide-3-kinase regulatory subunit 3): ExTRI2, TRRUST, NTNU Curated (6 up, 0 down); PMID 23509792
- CD274 (CD274 molecule): ExTRI2; PMID 38074509
- PRKCA (protein kinase C alpha): ExTRI2, SIGNOR, GEREDB, NTNU Curated (14 up, 3 down); PMID 16297876, 26010542, 17593797, 26076018, 28928894, 27542222, 30622337, 27357025
- SNAI1 (snail family transcriptional repressor 1): ExTRI2; PMID 37209940
- CDC37 (cell division cycle 37, HSP90 cochaperone): ExTRI2; PMID 31181782
- REG1B (regenerating family member 1 beta): ExTRI2 (2 up, 0 down); PMID 30694514, 29090282
- PRAME (PRAME nuclear receptor transcriptional regulator): ExTRI2 (4 up, 0 down); PMID 28634046
- ITGAM (integrin subunit alpha M): ExTRI2; PMID 18495781
- NKX2-5 (NK2 homeobox 5): ExTRI2; PMID 25436607
- PYROXD2 (pyridine nucleotide-disulphide oxidoreductase domain 2): ExTRI2 (2 up, 0 down); PMID 29048625
- RGCC (regulator of cell cycle): ExTRI2; PMID 31184423
- RELA (RELA proto-oncogene, NF-kB subunit): ExTRI2; PMID 35350980
- TRPV1 (transient receptor potential cation channel subfamily V member 1): ExTRI2 (2 up, 0 down); PMID 31582966
- CCN2 (cellular communication network factor 2): ExTRI2, SIGNOR (4 up, 0 down); PMID 25899830
- NPC1 (NPC intracellular cholesterol transporter 1): ExTRI2; PMID 37420029
- FGF23 (fibroblast growth factor 23): ExTRI2; PMID 33553988, 15671080
- LMO3 (LIM domain only 3): ExTRI2; PMID 25829251

Repressed targets (22):
- HK2 (hexokinase 2): ExTRI2 (1 up, 3 down); PMID 28478957, 32042322
- MYB (MYB proto-oncogene, transcription factor): ExTRI2, TFactS, DoRothEA_A (0 up, 4 down); PMID 7565760, 10567569, 28987798
- CD320 (CD320 molecule): ExTRI2, NTNU Curated (1 up, 1 down); PMID 20627121
- PAX2 (paired box 2): ExTRI2 (1 up, 1 down); PMID 27764784
- TUBB3 (tubulin beta 3 class III): ExTRI2 (0 up, 2 down); PMID 32848091
- MTSS1 (MTSS I-BAR domain containing 1): ExTRI2 (0 up, 2 down); PMID 32929338
- ERCC1 (ERCC excision repair 1, endonuclease non-catalytic subunit): ExTRI2, GEREDB, NTNU Curated (0 up, 7 down); PMID 16426580
- PGK1 (phosphoglycerate kinase 1): ExTRI2 (1 up, 1 down); PMID 32042322
- MMP2 (matrix metallopeptidase 2): ExTRI2, TRRUST, NTNU Curated (0 up, 8 down); PMID 22846578, 34210352
- SLC47A2 (solute carrier family 47 member 2): ExTRI2; PMID 21956618
- YY1 (YY1 transcription factor): ExTRI2; PMID 32042322
- HSP90AA1 (heat shock protein 90 alpha family class A member 1): ExTRI2; PMID 36982267
- CLDND1 (claudin domain containing 1): ExTRI2 (1 up, 1 down); PMID 33037622
- SOD3 (superoxide dismutase 3): ExTRI2; PMID 30612292, 12374566
- TERT (telomerase reverse transcriptase): HTRI, TRRUST, GEREDB, NTNU Curated, DoRothEA_A (0 up, 4 down); PMID 10871406, 20184882
- EIF2AK1 (eukaryotic translation initiation factor 2 alpha kinase 1): ExTRI2, NTNU Curated (0 up, 2 down); PMID 19133234
- MS4A1 (membrane spanning 4-domains A1): ExTRI2; PMID 15453830
- KIR2DL4 (killer cell immunoglobulin like receptor, two Ig domains and long cytoplasmic tail 4): ExTRI2; PMID 23863987
- IGF1R (insulin like growth factor 1 receptor): ExTRI2 (1 up, 5 down); PMID 25884514, 31366500
- CD34 (CD34 molecule): ExTRI2, TRRUST, GOA, NTNU Curated (2 up, 3 down); PMID 8585946, 7579328, 7565760
- KIR3DL1 (killer cell immunoglobulin like receptor, three Ig domains and long cytoplasmic tail 1): NTNU Curated; PMID 23863987
- MTOR (mechanistic target of rapamycin kinase): ExTRI2 (0 up, 3 down); PMID 31548308

Targets with no sign in the literature, given a positive sign by the database's default rules (22):
- CD44 (CD44 molecule (IN blood group)): ExTRI2; PMID 34210352
- CDK11B (cyclin dependent kinase 11B): ExTRI2; PMID 12115485
- HBA2 (hemoglobin subunit alpha 2): ExTRI2; PMID 35738122
- IGF2 (insulin like growth factor 2): ExTRI2; PMID 19958507
- IL10 (interleukin 10): ExTRI2; PMID 32602796
- ITGA4 (integrin subunit alpha 4): ExTRI2; PMID 34210352
- LIMK2 (LIM domain kinase 2): ExTRI2; PMID 10452946
- LRG1 (leucine rich alpha-2-glycoprotein 1): ExTRI2; PMID 12223515
- MRC2 (mannose receptor C-type 2): ExTRI2; PMID 32315288
- MUC1 (mucin 1, cell surface associated): ExTRI2, NTNU Curated; PMID 15893750
- NFKBIA (NFKB inhibitor alpha): ExTRI2; PMID 30301827
- NPPA (natriuretic peptide A): ExTRI2; PMID 34616853
- PDGFRA (platelet derived growth factor receptor alpha): ExTRI2; PMID 30654933
- PKD1 (polycystin 1, transient receptor potential channel interacting): ExTRI2, NTNU Curated; PMID 15770226
- PKD2 (polycystin 2, transient receptor potential cation channel): ExTRI2; PMID 15770226
- POU5F1 (POU class 5 homeobox 1): ExTRI2; PMID 30277598
- RNF41 (ring finger protein 41): ExTRI2; PMID 11358394
- SLC1A5 (solute carrier family 1 member 5): ExTRI2; PMID 38058065
- SOX2 (SRY-box transcription factor 2): ExTRI2; PMID 30277598
- ST6GALNAC4 (ST6 N-acetylgalactosaminide alpha-2,6-sialyltransferase 4): NTNU Curated; PMID 15528990
- TNF (tumor necrosis factor): ExTRI2; PMID 32602796
- TNFSF8 (TNF superfamily member 8): ExTRI2; PMID 9349718
